EC 2.3.2.11: alanylphosphatidylglycerol synthase

Class: Transferases (EC 2.-.-.-) > Acyltransferases (EC 2.3.-.-) > Aminoacyltransferases (EC 2.3.2.-)
Reaction catalysed:
- L-alanyl-tRNA(Ala) + a 1,2-diacyl-sn-glycero-3-phospho-(1'-sn-glycerol) = a 1,2-diacyl-sn-glycero-3-phospho-1'-(3'-O-L-alanyl)-sn-glycerol + tRNA(Ala)
Rhea reactions: L-alanyl-tRNA(Ala) + a 1,2-diacyl-sn-glycero-3-phospho-(1'-sn-glycerol) = a 1,2-diacyl-sn-glycero-3-phospho-1'-(3'-O-L-alanyl)-sn-glycerol + tRNA(Ala) (RHEA:20489)
